Automatic matches of the figure's words to Homo sapiens gene names (unchecked): DDIT4, STS, EIF4E, TSC2, RHEB, MTOR, EIF4B, RPTOR, RPS6, PRKCA, PKN3, NOS3, GRB2, HRAS, TLR2, THEM4, GSK3B, IGH, SYK, PIK3CA, MYC, CD19, CDK2, CSF3, CSF3R, PTK2, FOXO3, RBL2, CDC37, PTEN, CRTC2, YWHAQ, FASLG, PHLPP2, BAD, BCL2, LPAR6, PIK3R6, CASP9, CREB3, RXRA, CHUK, MYB, MDM2

Caption: The PI3K-AKT signing pathway. The nodes marked in red were related to intersection genes.
Paper: Investigation of Inhibition Effect of Gossypol-Acetic Acid on Gastric Cancer Cells Based on a Network Pharmacology Approach and Experimental Validation. Youqiang Liu, et al. Drug Des Devel Ther. 2020;14:3615-3623. PMC7489940, Figure 5
Pathway figure: PI3K-AKT signing pathway
